Category: breast;ovarian
Organism: Homo sapiens
Source: CancerGeneCensus, tumour types germline

Members (2):
- BRCA1, RAD51C